Text mining of the figure suggests these Homo sapiens genes: ZFPM2-AS1, MIF, BAX

Caption: Upregulation of ZFPM2-AS1 expression causes increased MIF expression, which in turn suppresses the activation and nuclear translocation of p53 protein. Dysregulation of the p53 signaling pathway increases the proliferation and survival of gastric cancer cells.
Paper: ZFPM2-AS1, a Novel lncRNA, Attenuates the p53 Pathway and Promotes Gastric Carcinogenesis by Stabilizing MIF. Fanyang Kong, et al. Oncogene. 2018 Nov;37(45):5982-5996. PMC6226322, F7
Pathway figure: ZFPM2-AS1, a Novel lncRNA, Attenuates the p53 Pathway and Promotes Gastric Carcinogenesis by Stabilizing MIF
